Ortholog: hydroxybutyrate-dimer hydrolase
KEGG ortholog K07518
EC: 3.1.1.22

Reactions catalysed
(R)-3-((R)-3-Hydroxybutanoyloxy)butanoate + H2O <=> 2 (R)-3-Hydroxybutanoate (R00048)

Pathways
Butanoate metabolism (map00650)
Metabolic pathways (map01100)

Functional classification
Enzymes > 3. Hydrolases > 3.1  Acting on ester bonds > 3.1.1  Carboxylic-ester hydrolases > 3.1.1.22  hydroxybutyrate-dimer hydrolase

Cross-references
GO: 0047989

References
Saegusa H et al. Cloning of an intracellular D(-)-3-hydroxybutyrate-oligomer hydrolase gene from Ralstonia eutropha H16 and identification of the active site serine residue by site-directed mutagenesis. J Biosci Bioeng 94:106-12 (2002) doi:10.1263/jbb.94.106
